CTNNB1: innate immunity interactions
Curated in InnateDB. Organism: Homo sapiens.

CDH1 physically associates with CTNNB1 (physical association; CDH1 DNA). anti bait coimmunoprecipitation, epithelial cell, bronchial epithelial cell line, PMID 16546130
CTNNA3 physically associates with CTNNB1 (physical association). anti bait coimmunoprecipitation, epithelial cell, embryonic kidney cell line, PMID 11590244
CTNNA3 physically associates with CTNNB1 (physical association). anti tag coimmunoprecipitation, epithelial cell, embryonic kidney cell line, PMID 11590244
CTNNB1 physically associates with IL2 promoter (physical association; IL2 DNA). chromatin immunoprecipitation assay, regulatory T cell, peripheral blood, PMID 23954131
GSK3B and PIN1 physically associate with CTNNB1 (physical association). coimmunoprecipitation, epithelial cell, cervical cancer cell line, PMID 11533658
MUC1 physically associates with CTNNB1 (physical association). anti bait coimmunoprecipitation, epithelial cell, bronchial epithelial cell line, PMID 16546130
PIN1 physically associates with CTNNB1 (physical association). pull down, epithelial cell, cervical cancer cell line, PMID 11533658